Integrin-linked kinase-associated serine/threonine phosphatase 2C (gene ILKAP, UniProt Q9H0C8, HMDBP08731, locus 2q37.3); also called ILKAP

Organism: Homo sapiens
EC: 3.1.3.16
Location: Cytoplasm
General function: Involved in catalytic activity
Specific function: Protein phosphatase that may play a role in regulation of cell cycle progression via dephosphorylation of its substrates whose appropriate phosphorylation states might be crucial for cell proliferation. Selectively associates with integrin linked kinase (ILK), to modulate cell adhesion and growth factor signaling. Inhibits the ILK-GSK3B signaling axis and may play an important role in inhibiting oncogenic transformation.
Domains: PP2C (PF00481)

Reactions:
A phosphoprotein + Water = a protein + Phosphate (experimental data)

Associated metabolites:
Magnesium; Manganese; Water; Phosphate

Gene Ontology:
Biological process: regulation of S phase of mitotic cell cycle; negative regulation of cell cycle; protein dephosphorylation
Cellular component: cytoplasm
Component: protein serine/threonine phosphatase complex; macromolecular complex; protein complex
Function: protein serine/threonine phosphatase activity; phosphoprotein phosphatase activity; phosphoric ester hydrolase activity; phosphatase activity; hydrolase activity; catalytic activity; hydrolase activity, acting on ester bonds
Molecular function: protein serine/threonine phosphatase activity; metal ion binding
Process: metabolic process; cellular metabolic process; protein amino acid dephosphorylation; dephosphorylation; phosphate metabolic process; phosphorus metabolic process

References:
PMID 15815621, PMID 15489334, PMID 19608861, PMID 19369195, PMID 17081983, PMID 18187866, PMID 11230166, PMID 11331582, PMID 14990992